MNXR206267: reaction in the MetaNetX namespace

Reaction: 1-Docosapentenoylglycerophosphocholine (Delta 4, 7, 10, 13, 16), Sn1-Lpc (22:5)-W6 [side 1] = 1-Docosapentenoylglycerophosphocholine (Delta 4, 7, 10, 13, 16), Sn1-Lpc (22:5)-W6 [side 2]
Mass and charge balanced. Transport between compartments.
Compounds:
- 1-Docosapentenoylglycerophosphocholine (Delta 4, 7, 10, 13, 16), Sn1-Lpc (22:5)-W6 (MNXM1560711; vmhM:pcholn2254_hs), C30H53NO7P, charge 1, SMILES CCCCCC=CCC=CCC=CCC=CCC=CCCC(=O)OCC(O)COP(=O)(O)OCC[N+](C)(C)C

The same reaction in each source database:
- VMH PCHOLN2254_HSt1e: 1-Docosapentenoylglycerophosphocholine (Delta 4, 7, 10, 13, 16), Sn1-Lpc (22:5)-W6 [extracellular] => 1-Docosapentenoylglycerophosphocholine (Delta 4, 7, 10, 13, 16), Sn1-Lpc (22:5)-W6 [cytosol]
